Relations of Homo sapiens FBXW7-AS1 in Comparative Toxicogenomics Database, through Pathway Commons
Gene-to-gene relations here were derived automatically, often by joining two papers through a shared chemical. They need not mean that one gene acts on the other.

FBXW7-AS1 controls expression of FBXW7 [PMID 33656867].
FBXW7-AS1 is affected by hydroxyl [PMID 33656867]; ozone [PMID 33656867].